Spatial circuitry models in dark- and light-adapted conditions
Light adaptation alters inner retinal inhibition to shape OFF retinal pathway signaling. Reece E. Mazade, et al. J Neurophysiol. 2016 Jun 1;115(6):2761-2778. PMC4922601, F11

Spatial circuitry models in dark- and light-adapted conditions. A: in dark-adapted conditions, OFF bipolar cells receive wide spatial inhibition from wide-field GABAergic amacrine cells. Coupling between both AII and other glycinergic amacrine cells likely contribute to increasing the wide spatial spread of glycinergic signals to OFF bipolar cells. B: in light-adapted conditions, OFF bipolar cells receive spatially narrow glycinergic input, likely due to uncoupling of AII and other glycinergic amacrine cells. Light stimuli distant from the bipolar cell likely active serial inhibitory connections between GABAergic amacrine cells, which would shorten spatial GABAergic signals to OFF bipolar cells. C: functional schematic of changing bipolar cell center-surround sizes. In dark-adapted conditions, OFF bipolar cells receive wide and strong inhibition, so their inhibitory surrounds are large. If 2 small spots of light are presented to the retina, spot A stimulates excitatory output from the center of one OFF bipolar cell, whereas spot B stimulates surround inhibitory connections to that same cell. Overall output is reduced in this instance due to the addition of inhibitory input. In light-adapted conditions, OFF bipolar cells receive narrow and weaker inhibition, so their inhibitory surrounds are small. In these conditions, spot B does not stimulate the inhibitory surround, and there is no reduction in excitatory bipolar cell output from spot A. Thus the strength of the bipolar cell output in the light-adapted case is stronger.
